benzo(c)phenanthrene
Mus musculus, Comparative Toxicogenomics Database, MeSH C002615

Benzo(c)phenanthrene results in increased expression of protein:
- Cyp1a1 (PMID 9168260)

Benzo(c)phenanthrene analog results in increased mutagenesis of gene:
- Hras (PMID 7955041)

Interactions in context:
- [Tetrachlorodibenzodioxin binds to and results in increased activity of AHR protein] which results in increased susceptibility to benzo(c)phenanthrene (PMID 9168260)
- [benzo(c)phenanthrene promotes the reaction [CYP1A1 protein results in increased metabolism of 9,10-Dimethyl-1,2-benzanthracene]] which results in increased chemical synthesis of 9,10-Dimethyl-1,2-benzanthracene analog (PMID 9168260)
- [[benzo(c)phenanthrene results in increased expression of CYP1A1 protein] promotes the reaction [CYP1A1 protein results in increased metabolism of 9,10-Dimethyl-1,2-benzanthracene]] which results in increased chemical synthesis of 9,10-Dimethyl-1,2-benzanthracene analog (PMID 9168260)
- [CYP1A1 protein co-treated with Trichloroepoxypropane] results in increased metabolism of benzo(c)phenanthrene (PMID 8961944)
- CYP1A1 protein results in increased activity of benzo(c)phenanthrene (PMID 15606143)
- EPHX1 protein promotes the reaction [CYP1A1 protein results in increased metabolism of benzo(c)phenanthrene] (PMID 8961944)
- [CYP1A2 protein co-treated with Trichloroepoxypropane] results in increased metabolism of benzo(c)phenanthrene (PMID 8961944)
- EPHX1 protein promotes the reaction [CYP1A2 protein results in increased metabolism of benzo(c)phenanthrene] (PMID 8961944)
